One subsystem of iLJ478, a genome-scale metabolic model of Thermotoga maritima MSB8: 1 reaction and 1 gene.

reaction | equation | compartment | EC | gene rule | PMID
Glucuronate isomerase (D-galacturonate) | D-Galacturonate <-> D-Tagaturonate | cytosol | 5.3.1.12 | TM0064 | -

Subsystem: Pentose and Glucuronate Interconversions